CCL26: pathway-derived functional interactions
Reactome functional interaction network. Organism: Homo sapiens.

- CCL26 acts on [activation] GRK6.
- CCL26 is functionally linked, without direction, to [same complex, shared input] C5AR1, CCR1, CCR10, CCR4, CCR6, CCR7, CCR8, CXCR2, CXCR4, CXCR6, GNA15, GNB3, GNG10, GNG12, GNG2, GNG3, GNG4, GNG5, GNG7, GNG8.